TRIM11 suppresses AIM2 inflammasome by degrading AIM2 via SQSTM1 dependent selective autophagy (Human)
Organism: Homo sapiens
Type: Gene Ontology causal activity model

Activities in causal order:
1. ubiquitin-protein transferase activity, enabled by TRIM11 [direct assay: PMID 27498865]
   input: TRIM11 [PMID 27498865]
   occurs in: cytoplasm [PMID 18248090]
   part of: protein autoubiquitination (part of negative regulation of AIM2 inflammasome complex assembly) [PMID 27498865]
   directly positively regulates (+) step 2 (TRIM11 protein-macromolecule adaptor activity) [direct assay: PMID 27498865]
2. protein-macromolecule adaptor activity, enabled by TRIM11 [direct assay: PMID 27498865]
   input: AIM2 [PMID 27498865]; SQSTM1 [PMID 27498865]
   occurs in: cytoplasm [PMID 18248090]
   part of: negative regulation of AIM2 inflammasome complex assembly [PMID 27498865]
   provides input for step 3 (SQSTM1 protein-macromolecule adaptor activity)
3. protein-macromolecule adaptor activity, enabled by SQSTM1 [direct assay: PMID 27498865]
   input: AIM2 [PMID 27498865]
   occurs in: autophagosome [PMID 22948227]
   part of: protein targeting to vacuole involved in autophagy (part of macroautophagy (part of protein catabolic process)) [PMID 27498865]

Gene products: AIM2, SQSTM1, TRIM11